Left side:
- hexanoyl-[ACP]: GENERIC:9632; reactive part O-(S-hexanoylpantetheine-4'-phosphoryl)-L-serine residue (CHEBI:78459)
- malonyl-[ACP]: GENERIC:9623; reactive part O-(S-malonylpantetheine-4'-phosphoryl)-L-serine residue (CHEBI:78449)
- H(+) [hydron]: CHEBI:15378; formula H, charge 1; SMILES [H+]
Right side:
- 3-oxooctanoyl-[ACP]: GENERIC:9633; reactive part O-(S-3-oxooctanoylpantetheine-4'-phosphoryl)-L-serine residue (CHEBI:78460)
- holo-[ACP]: GENERIC:9685; reactive part O-(pantetheine-4'-phosphoryl)-L-serine residue (CHEBI:64479)
- CO2 [carbon dioxide]: CHEBI:16526; formula CO2, charge 0; SMILES O=C=O
Reaction SMILES (left to right): *N[C@@H](COP(=O)([O-])OCC(C)(C)[C@@H](O)C(=O)NCCC(=O)NCCSC(=O)CCCCC)C(*)=O.*N[C@@H](COP(=O)([O-])OCC(C)(C)[C@@H](O)C(=O)NCCC(=O)NCCSC(=O)CC(=O)[O-])C(*)=O.[H+]>>*N[C@@H](COP(=O)([O-])OCC(C)(C)[C@@H](O)C(=O)NCCC(=O)NCCSC(=O)CC(=O)CCCCC)C(*)=O.*N[C@@H](COP(=O)([O-])OCC(C)(C)[C@@H](O)C(=O)NCCC(=O)NCCS)C(*)=O.O=C=O
Status: approved, chemically balanced.

Enzymes curated in Swiss-Prot (12 proteins, 8 organisms):
- Arabidopsis thaliana (Mouse-ear cress): KAS, 3-oxoacyl-[acyl-carrier-protein] synthase, mitochondrial (Q8L3X9; physiological direction left-to-right; experimental; PMID:28202596)
- Escherichia coli (strain K12): fabB, 3-oxoacyl-[acyl-carrier-protein] synthase 1 (P0A953; physiological direction left-to-right; experimental; PMID:9013860); fabF, 3-oxoacyl-[acyl-carrier-protein] synthase 2 (P0AAI5; physiological direction left-to-right; experimental; PMID:9013860)
- Homo sapiens (Human): FASN, Fatty acid synthase (P49327; physiological direction left-to-right; experimental; PMID:7567999, PMID:8962082, PMID:9356448); OXSM, 3-oxoacyl-[acyl-carrier-protein] synthase, mitochondrial (Q9NWU1; physiological direction left-to-right; experimental; PMID:15668256)
- Mus musculus (Mouse): Fasn, Fatty acid synthase (P19096; physiological direction left-to-right; experimental; PMID:31811668); Oxsm, 3-oxoacyl-[acyl-carrier-protein] synthase, mitochondrial (Q9D404; physiological direction left-to-right; by similarity)
- Bos taurus (Bovine): OXSM, 3-oxoacyl-[acyl-carrier-protein] synthase, mitochondrial (Q0VCA7; physiological direction left-to-right; by similarity); FASN, Fatty acid synthase (Q71SP7; physiological direction left-to-right; curator inference; PMID:16772574)
- Gallus gallus (Chicken): FASN, Fatty acid synthase (P12276; physiological direction left-to-right; by similarity)
- Rattus norvegicus (Rat): Fasn, Fatty acid synthase (P12785; physiological direction left-to-right; by similarity)
- Schizosaccharomyces pombe (strain 972 / ATCC 24843) (Fission yeast): SPBC887.13c, Putative 3-oxoacyl-[acyl-carrier-protein] synthase, mitochondrial (O94297; physiological direction left-to-right; by similarity)

Literature: PMID:7567999, PMID:15668256, PMID:9356448, PMID:8962082, PMID:9013860

These participants make up RHEA:41836: hexanoyl-[ACP] + malonyl-[ACP] + H(+) = 3-oxooctanoyl-[ACP] + holo-[ACP] + CO2
Gene Ontology function: GO:0004315 3-oxoacyl-[acyl-carrier-protein] synthase activity
Cross-references: EcoCyc RXN-9523; MetaCyc RXN-9523; KEGG R04957
Specific form of: a fatty acyl-[ACP] + malonyl-[ACP] + H(+) = a 3-oxoacyl-[ACP] + holo-[ACP] + CO2 (RHEA:22836)
